Reaction: 1-hexadecanoyl-2-5,8,11,14-eicosatetraenoyl-sn-glycerol-3-phosphate (MNXM1093530) + choline (MNXM90) = Phosphatidylcholine(16:0/20:4(5Z,8Z,11Z,14Z)) (MNXM1093728) + H2O (WATER)
Not balanced or not checked.
Compounds:
- 1-hexadecanoyl-2-5,8,11,14-eicosatetraenoyl-sn-glycerol-3-phosphate (MNXM1093530; biggM:pa160204n6)
- choline (MNXM90; chebi:15354), C5H14NO, charge 1, SMILES C[N+](C)(C)CCO
- Phosphatidylcholine(16:0/20:4(5Z,8Z,11Z,14Z)) (MNXM1093728; biggM:pc160204n6)
- H2O (WATER; mnx:WATER), H2O, charge 0, SMILES [H]O[H]

The same reaction in each source database:
- BiGG: Choline C5H14NO + H+ + 1-hexadecanoyl-2-5,8,11,14-eicosatetraenoyl-sn-glycerol-3-phosphate = H2O H2O + Phosphatidylcholine(16:0/20:4(5Z,8Z,11Z,14Z))

Names: Phospholipase D (16:0/20:4(5Z,8Z,11Z,14Z)) (phosphatidylcholine)

Source identifiers: BiGG PLDPC_PALM_ARA_c
MetaNetX MNXR162159
